HNRNPH1: pathway-derived functional interactions
Reactome functional interaction network. Organism: Homo sapiens.

- HNRNPH1 acts on [catalysis, same complex, shared input] ACIN1, AQR, BCAS2, BUD13, BUD31, C9ORF78, CACTIN, CASC3, CCAR1, CCDC12, CDC40, CDC5L, CHERP, CRNKL1, CTNNBL1, CWC15, CWC22, CWC25, CWC27, DDX41, DDX42, DDX46, DHX16, DHX35, DHX38, DHX8, DNAJC8, EIF4A3, FAM32A, FAM50A, GPATCH1, GPKOW, HSPA8, ISY1, LENG1, MAGOH, MAGOHB, MFAP1, NKAP, NSRP1, PHF5A, PLRG1, PNN, PPIE, PPIG, PPIL1, PPIL2, PPIL3, PPIL4, PPP1R8, PPWD1, PRCC, PRKRIP1, PRPF18, PRPF19, PRPF38A, PUF60, RBM17, RBM22, RBM5, RBM8A, RBMX2, RNF113A, RNPS1, SAP18, SDE2, SF3A1, SF3A2, SF3A3, SF3B1, SF3B2, SF3B3, SF3B4, SF3B5, SF3B6, SLU7, SMNDC1, SNIP1, SNRPA1, SNRPB2, SNRPN, SNW1, STEEP1, SYF2, TCERG1, U2SURP, UBL5, UPF3B, WBP4, WDR70, XAB2, YJU2, ZMAT2, ZNF830.
- HNRNPH1 acts on [catalysis, shared input] CWF19L2, GCFC2, TFIP11.
- HNRNPH1 acts on and is acted on by [catalysis, same complex, shared input] DHX15, PQBP1, SNRPB, SNRPD1, SNRPD2, SNRPD3, SNRPE, SNRPF, SNRPG, WBP11.
- HNRNPH1 is acted on by [expression control] TAF1.
- HNRNPH1 is functionally linked, without direction, to [activation, inhibition, same complex, shared input] GTF2F1, GTF2F2, NCBP1, NCBP2, POLR2A, POLR2B, POLR2C, POLR2D, POLR2E, POLR2F, POLR2G, POLR2H, POLR2I, POLR2J, POLR2K, POLR2L.
- HNRNPH1 is functionally linked, without direction, to [activation, inhibition, same complex] HNRNPA1, PTBP1.
- HNRNPH1 is functionally linked, without direction, to [same complex, shared input] ALYREF, DDX23, DDX39B, DDX5, DHX9, EFTUD2, ESRP1, ESRP2, HNRNPM, HTATSF1, IK, LSM2, LSM3, LSM4, LSM5, LSM6, LSM7, LSM8, LUC7L3, MTREX, PPIH, PRP4K, PRPF3, PRPF31, PRPF4, PRPF40A, PRPF6, PRPF8, RBM25, RBM39, RBM42, RBM7, SART1, SF1, SMU1, SNRNP200, SNRNP27, SNRNP40, SNRNP70, SNRPA, SNRPC, SNU13, SRRM1, SRRM2, SRRT, SUGP1, TIA1, TIAL1, TXNL4A, U2AF1, U2AF1L4, U2AF2, USP39.
- HNRNPH1 is functionally linked, without direction, to [same complex] CD2BP2, CLP1, CPSF1, CPSF2, CPSF3, CPSF4, CPSF6, CPSF7, CSTF1, CSTF2, CSTF2T, CSTF3, ELAVL1, ELAVL2, FIP1L1, FUS, HNRNPA0, HNRNPA2B1, HNRNPA3, HNRNPC, HNRNPD, HNRNPF, HNRNPH2, HNRNPK, HNRNPL, HNRNPR, HNRNPU, HNRNPUL1, NUDT21, PABPN1, PAPOLA, PCBP1, PCBP2, PCF11, RBFOX2, RBMX, SRSF1, SRSF11, SRSF2, SRSF3, SRSF4, SRSF5, SRSF6, SRSF7, SRSF9, SYMPK, WDR33, YBX1.